PRKCQ (protein kinase C, theta)
Signalling relations curated in SPIKE. Organism: Homo sapiens.

- Member of: PRKC (family)
- Downstream: PRKCQ activates (+) CARD11 by phosphorylation [Bidere 2009, PMID 19118383] [Matsumoto 2005, PMID 16356856] [Sommer 2005, PMID 16356855]
- Downstream: PRKCQ activates (+) STK39 by phosphorylation [Li 2004, PMID 14988727]
- Downstream: PRKCQ inhibits (-) WIPF1 by phosphorylation [Sasahara 2002, PMID 12504004]
- Downstream: PRKCQ activates (+) RASGRP3 by phosphorylation [Teixeira 2003, PMID 12730099]
- Interacts with: CHUK [PMID 11120819]; BTK (Y2H) [PMID 11788586, 17145710]; SLK (IP) [PMID 10383400]; VAV1 [PMID 10725744, 14673152, 21487479]; FYN (IP) [PMID 16713569]; IKBKB [PMID 11120819]; STK39 [PMID 14988727]; GLRX3 (Y2H) [PMID 10636891, 17145710]; BCL10 (IP) [PMID 14673152, 17363905, 21487479]; PRKCZ (IP) [PMID 17588663]; MARK3 (IP) [PMID 17363905]; CISH [PMID 10727460]; MALT1 (IP) [PMID 14673152, 17363905, 21487479]